Proflavine
Homo sapiens, Comparative Toxicogenomics Database, MeSH D011370

Proflavine results in increased activity of protein:
- ESR1, NFE2L2, TP53 (PMID 30818834)

Proflavine results in decreased activity of protein:
- KCNH2 (PMID 28551711)

Proflavine affects the activity of protein:
- TP53 (PMID 35435491)

Interactions in context:
- Proflavine inhibits the reaction [Metribolone results in increased activity of AR protein] (PMID 30818834)
- Proflavine inhibits the reaction [XCT790 results in decreased activity of ESRRA protein] (PMID 30818834)
- Proflavine inhibits the reaction [Chenodeoxycholic Acid results in increased activity of NR1H4 protein] (PMID 30818834)
- Proflavine inhibits the reaction [pregna-4,17-diene-3,16-dione results in decreased activity of NR1H4 protein] (PMID 25257666)
- Proflavine inhibits the reaction [6-(4-chlorophenyl)imidazo(2,1-b)(1,3)thiazole-5-carbaldehyde O-(3,4-dichlorobenzyl)oxime results in increased activity of NR1I3 protein] (PMID 30818834)
- Proflavine inhibits the reaction [Promegestone results in increased activity of PGR protein] (PMID 30818834)
- Proflavine inhibits the reaction [Rosiglitazone results in increased activity of PPARG protein] (PMID 30818834)

Effects on cell and tissue processes:
- Proflavine affects ATP biosynthetic process, in HCT116 Cells (PMID 35435491)
- Proflavine results in increased negative regulation of mitochondrial membrane potential, in Hep G2 Cells (PMID 30818834)
